Pathway: L-lysine biosynthesis via DAP pathway
Organism: Prochlorococcus marinus (strain MIT 9312)

Class: Amino-acid biosynthesis

Sub-pathway: (S)-tetrahydrodipicolinate from L-aspartate
Step 3 of 4: 4-hydroxy-tetrahydrodipicolinate synthase, gene dapA (PMT9312_1745), UniProt Q317Y9, EC 4.3.3.7
  L-aspartate 4-semialdehyde + pyruvate = (2S,4S)-4-hydroxy-2,3,4,5-tetrahydrodipicolinate + H2O + H(+) [RHEA:34171]
  Location: Cytoplasm
  Evidence for the pathway: by sequence model

Sub-pathway: LL-2,6-diaminopimelate from (S)-tetrahydrodipicolinate (aminotransferase route)
Step 1 of 1: LL-diaminopimelate aminotransferase, gene dapL (PMT9312_1592), UniProt Q318P3, EC 2.6.1.83
  (2S,6S)-2,6-diaminopimelate + 2-oxoglutarate = (S)-2,3,4,5-tetrahydrodipicolinate + L-glutamate + H2O + H(+) [RHEA:23988]
  Cofactors: pyridoxal 5'-phosphate
  Function: Involved in the synthesis of meso-diaminopimelate (m-DAP or DL-DAP), required for both lysine and peptidoglycan biosynthesis. Catalyzes the direct conversion of tetrahydrodipicolinate to LL-diaminopimelate.
  Evidence for the pathway: by sequence model
